OptFlux repository model iOD907: Aminoacyl-tRNA biosynthesis and Porphyrin and chlorophyll metabolism
Organism: Kluyveromyces lactis NRRL Y-1140
1 reaction and 2 genes.

1. R05578 C4 (tRNA(Glu)+L-Glutamate+ATP=>L-Glutamyl-tRNA(Glu)+Diphosphate+AMP) (00613), EC 6.1.1.17
   C01641_tRNA(Glu) + C00025 L-Glutamate + C00002 ATP => C00013 Diphosphate + C02987 L-Glutamyl-tRNA(Glu) C20H28N6O13PR(C5H8O6PR)n + C00020 AMP  (mitochondrial)
   Genes: GUS1_KLULA_KLLA0A00682g or MSE1_KLULA_KLLA0F07975g